A drug

Properties:
- Formula: C19H21N3S. C4H6O6
- Exact mass: 473.1621
- Mol weight: 473.54

Efficacy:
- Antipsychotic, Neuroleptic

Targets:
- HTR2C
- HTR2A

Pathways of the targets:
- Neuroactive ligand-receptor interaction (hsa04080)
- Serotonergic synapse (hsa04726)

Class:
- Neuropsychiatric agent
- DG03200  Antipsychotic agent
- DG01905  Phenothiazine antipsychotics

The drug described above: Cyamemazine tartrate
KEGG drug D07756
Also called: Tercian (TN)

Classification:
- Anatomical Therapeutic Chemical (ATC) classification > N NERVOUS SYSTEM > N05 PSYCHOLEPTICS > N05A ANTIPSYCHOTICS > N05AA Phenothiazines with aliphatic side-chain > N05AA06 Cyamemazine
- Drug groups > Neuropsychiatric agent > DG03200  Antipsychotic agent > DG01905  Phenothiazine antipsychotics > DG00872  Cyamemazine
- Target-based classification of drugs > G Protein-coupled receptors > Rhodopsin family > Serotonin > HTR2A
- Target-based classification of drugs > G Protein-coupled receptors > Rhodopsin family > Serotonin > HTR2C

Comment:
- Phenothiazine derivative
- ATC code: N05AA06
- Chemical structure group: DG00872

Cross-references:
- CAS: 93841-82-8
- PubChem: 51092048
- LigandBox: D07756
- J-GLOBAL: J322.061C
